Organism: Homo sapiens
EC: 2.7.11.21
Location: Peripheral membrane protein; Membrane
General function: Involved in protein binding
Specific function: Serine/threonine protein kinase involved in regulating M phase functions during the cell cycle. May also be part of the signaling network controlling cellular adhesion. In vitro, is able to phosphorylate CDC25C and casein
Domains: Pkinase (PF00069), POLO_box (PF00659)

Associated metabolites
Calcium; Adenosine triphosphate; ADP

Gene Ontology
Function: purine nucleotide binding; protein kinase activity; protein serine/threonine kinase activity; receptor signaling protein serine/threonine kinase activity; polo kinase kinase activity; adenyl nucleotide binding; purine nucleoside binding; nucleoside binding; kinase activity; transferase activity, transferring phosphorus-containing groups; adenyl ribonucleotide binding; atp binding; transferase activity; protein binding; catalytic activity; nucleotide binding; binding
Process: protein amino acid phosphorylation; metabolic process; macromolecule metabolism; cellular metabolic process; biopolymer metabolism; biopolymer modification; protein modification; physiological process; metabolism; phosphorylation; phosphorus metabolic process; phosphate metabolic process

References
PMID 15489334, PMID 16710414, PMID 19413330, PMID 11039900, PMID 8702627, PMID 9353331, PMID 10557092

Protein: Serine/threonine-protein kinase PLK3 (gene PLK3, UniProt Q9H4B4, HMDBP01332, locus 1p34.1); also called Cytokine-inducible serine/threonine-protein kinase, FGF-inducible kinase, PLK-3, Polo-like kinase 3, Proliferation-related kinase